Increase, Cell injury/death leads to Decrease, Cardiac contractility
Key event relationship 3245, AOP-Wiki
Upstream event: Increase, Cell injury/death
Downstream event: Decrease, Cardiac contractility

Part of:
- Mitochondrial complexes inhibition leading to left ventricular function decrease via increased myocardial oxidative stress (AOP 479)